mitragynine
Homo sapiens, Comparative Toxicogenomics Database, MeSH C001801

Mitragynine results in decreased activity of protein:
- CYP2C19, CYP2D6 (PMID 31707106)
- CES1 (PMID 37716419)

Mitragynine results in increased activity of protein:
- CYP1A2, CYP3A4 (PMID 23274770)
- OPRM1 (PMID 32734307)

Mitragynine results in increased expression of protein:
- CYP1A2, CYP2D6, CYP3A4 (PMID 23274770)

Mitragynine binds to protein:
- ALB (PMID 39393752)
- OPRK1 (PMID 27192616)

Mitragynine results in increased expression of mRNA:
- CYP1A2, CYP3A4 (PMID 23274770)

Mitragynine affects the activity of protein:
- ABCG2 (PMID 30083819)

Mitragynine results in decreased expression of protein:
- KCNH2 (PMID 27260674)

Interactions in context:
- CES1 protein results in increased hydrolysis of mitragynine (PMID 25445008)
- [mitragynine results in decreased activity of CES1 protein] which results in decreased metabolism of Oseltamivir (PMID 37716419)
- mitragynine binds to and results in decreased activity of KCNH2 protein (PMID 27260674)
- mitragynine inhibits the reaction [3,4-Dichloro-N-methyl-N-(2-(1-pyrrolidinyl)-cyclohexyl)-benzeneacetamide, (trans)-Isomer binds to and results in increased activity of OPRK1 protein] (PMID 27192616)
- mitragynine affects the reaction [Enkephalin, Ala(2)-MePhe(4)-Gly(5)- binds to and results in increased activity of OPRM1 protein] (PMID 27192616)
- mitragynine binds to and results in increased activity of OPRM1 protein (PMID 27192616)
- mitragynine inhibits the reaction [Tretinoin results in increased expression of OPRM1 mRNA] (PMID 23608241)

Effects on cell and tissue processes:
- mitragynine affects the reaction [Colforsin results in increased cAMP biosynthetic process], in Cell Line, Tumor (PMID 23608241)
- [mitragynine co-treated with Morphine] affects the reaction [Colforsin results in increased cAMP biosynthetic process], in Cell Line, Tumor (PMID 23608241)
- mitragynine affects delayed rectifier potassium channel activity, in Myocytes, Cardiac (PMID 25535742)
- mitragynine affects regulation of action potential, in Myocytes, Cardiac (PMID 25535742)
- [Cannabidiol affects xenobiotic metabolic process] which results in decreased metabolism of mitragynine, in Liver (PMID 39299374)
- [Dronabinol affects xenobiotic metabolic process] which results in decreased metabolism of mitragynine, in Liver (PMID 39299374)
- [Ketoconazole affects xenobiotic metabolic process] which results in decreased metabolism of mitragynine, in Liver (PMID 39299374)
